Wastewater
Esox lucius, Comparative Toxicogenomics Database, MeSH D062065

Wastewater results in decreased expression of mRNA:
- ACOX1, FASN (PMID 28837883)

Effects on cell and tissue processes:
- [Wastewater results in increased negative regulation of oxidoreductase activity] which results in decreased acyl-CoA oxidase activity, in Liver (PMID 28837883)
- Wastewater results in increased negative regulation of oxidoreductase activity, in Liver (PMID 28837883)
- Wastewater results in increased negative regulation of thyroid hormone generation, in Blood (PMID 28837883)
- [Wastewater results in increased negative regulation of thyroid hormone generation] which results in decreased secretion of Triiodothyronine, in Blood (PMID 28837883)
